Curated chemical-gene interactions, Comparative Toxicogenomics Database
Organism: Ovis aries

The compound results in decreased activity of protein:
- ACHE (PMID 21467751)
- BCHE (PMID 3113033)

Interactions in context:
- [the compound co-treated with crotoxyphos] results in decreased activity of ACHE protein (PMID 4024446)

Compound: Dichlorvos (MeSH D004006)
